slc22a7b.3 (ZFIN:ZDB-GENE-131120-103)
Organism: Danio rerio
Type: Gene Ontology causal activity model

Annotated activities:
- slc22a7b.3 acts causally upstream of or within monoatomic anion transmembrane transport [direct assay: PMID 29030288]
Other statements:
- slc22a7b.3 (located in plasma membrane) [direct assay: PMID 29030288]